8,9-EET (cpd10466) in ModelSEED biochemistry

formula C20H31O3, charge -1, mass 319.0; SMILES CCCCC/C=C\C/C=C\CC1OC1C/C=C\CCCC(=O)[O-]; InChIKey DBWQSCSXHFNTMO-TYAUOURKSA-M

Synonyms: (+/-)8,9-EET; (5Z)-7-{3-[(2Z,5Z)-undeca-2,5-dien-1-yl]oxiran-2-yl}hept-5-enoate; (5Z,11Z,14Z)-8,9-Epoxyeicosa-5,11,14-trienoic acid; (5Z,11Z,14Z)-8,9-Epoxyicosa-5,11,14-trienoic acid; 8,9-EpETrE(1-); 8,9-epoxy-(5Z,11Z,14Z)-eicosatrienoate; 8,9-epoxy-(5Z,11Z,14Z)-icosatrienoate; 8,9-epoxyarachidonate

KEGG C14769; MetaCyc CPD-20539; ChEBI 84025

Formed in:
- NADPH + O2 + H+ + Arachidonate => H2O + NADP + 8,9-EET (rxn04857, EC 1.14.14.1)
- O2 + Arachidonate + Reduced flavin <=> H2O + H+ + 8,9-EET + Flavin (rxn40590, EC 1.14.14.M19)
- O2 + Arachidonate + reduced [NADPH--hemoprotein reductase] <=> H2O + H+ + 8,9-EET + oxidized [NADPH--hemoprotein reductase] (rxn55763)
Consumed in:
- H2O + 8,9-EET <=> 8,9-DHET (rxn04913, EC 3.3.2.10)
- ATP + CoA + 8,9-EET <=> PPi + AMP + 8,9-epoxy-(5Z,11Z,14Z)-eicosatrienoyl-CoA (rxn53237)
- O2 + 8,9-EET + reduced [NADPH--hemoprotein reductase] <=> H2O + H+ + 20-hydroxy-8,9-epoxy-(5Z,11Z,14Z)-eicosatrienoate + oxidized [NADPH--hemoprotein reductase] (rxn53530)